Pathway: iron-sulfur cluster biosynthesis
Organism: Salmonella paratyphi A (strain ATCC 9150 / SARB42)

Class: Cofactor biosynthesis

Member: Cysteine desulfurase IscS, gene iscS (SPA0323), UniProt Q5PNG1, EC 2.8.1.7
  (sulfur carrier)-H + L-cysteine = (sulfur carrier)-SH + L-alanine [RHEA:43892]
  Cofactors: pyridoxal 5'-phosphate
  Location: Cytoplasm
  Evidence for the pathway: by sequence model
Member: Cysteine desulfuration protein SufE, gene sufE (SPA1480), UniProt Q5PH69
  Location: Cytoplasm
  Function: Participates in cysteine desulfuration mediated by SufS. Cysteine desulfuration mobilizes sulfur from L-cysteine to yield L-alanine and constitutes an essential step in sulfur metabolism for biosynthesis of a variety of sulfur-containing biomolecules. Functions as a sulfur acceptor for SufS, by mediating the direct transfer of the sulfur atom from the S-sulfanylcysteine of SufS, an intermediate product of cysteine desulfuration process.
  Evidence for the pathway: by sequence model
